Automatic matches of the figure's words to Homo sapiens gene names (unchecked): SQSTM1, CD36, NOD2, ZDHHC5, PPT1, ABHD17A, ZDHHC7, FASN, NLRP3, NOD1, ZDHHC1, ZDHHC17, ZDHHC12, ABHD8

Caption: Modulation of RLRs induced by protein palmitoylationNLRP3 palmitoylation is induced by ZDHHC7 but suppressed by ABHD17A at Cys126. ZDHHC5 induces NLRP3 palmitoylation at Cys837/838. Palmitoylation of NLRP3 at Cys130 and Cys958 is regulated by ZDHHC1. Based on ZDHHC17, NLRP3 is palmitoylated at Cys419. Conversely, PPT1 suppresses NLRP3 palmitoylation. CD36 mediates the entry of phenylpyruvate into macrophages to inhibit PPT1 and promote NLRP3 palmitoylation. FASN enhances the palmitoylation of NLRP3 at Cys898. ZDHCC12 contributes to NLRP3 palmitoylation at Cys844 to inhibit its expression by improving NLRP3 degradation via the HSC70 and LAMP2A-associated autophagy-lysosomal pathways. In addition, ABHD8 can recruit ZDHHC12 to NLRP3 to enhance NLRP3 degradation. NOD1 is palmitoylated at Cys558, Cys567, and Cys952. NOD2 is palmitoylated at Cys395 and Cys1033. ZDHHC5 contributes to palmitoylation of both NOD1 and NOD2. Palmitoylation of NOD2 blocks its degradation via the SQSTM1-associated autophagy-lysosomal pathway. However, ABHD17 inhibits NOD2 protein stabilization by reducing NOD2 palmitoylation
Paper: Regulation of pattern recognition receptor signaling by palmitoylation. Xiaocui Li, et al. iScience. 2025 Feb 21;28(2). PMC11772949, F5
Pathway figure: RLRs induced by protein palmitoylationNLRP3 palmitoylation is induced by ZDHHC7 but suppressed by ABHD17A at Cys126
